WWOX: innate immunity interactions
Curated in InnateDB. Organism: Homo sapiens.

- WWOX interacts with Stat3 (physical association). pull down, epithelial cell, embryonic kidney cell line, PMID 24013128
- WWOX physically interacts with MAPK8 (physical interaction). coimmunoprecipitation, monocyte, histiocytic lymphoma cell, PMID 12514174